Histamine signaling
Parkinson's Disease Map. Organism: Homo sapiens.

Steps:
1. dopamine [DA neuron] => dopamine (transport; inhibited by neuron death [DA neuron]; PMID 30798471)
2. dopamine [DA neuron] => dopamine (transport; catalysed by regulation of action potential firing rate [DA neuron]; PMID 25820671)
3. norepinephrine [neuron] => norepinephrine (transport; requires dopamine; PMID 25820671)
4. serotonin [neuron] => serotonin (transport; requires dopamine; PMID 25820671)
5. dopamine [neuron] => dopamine (transport; requires dopamine; PMID 25820671)
6. HRH3 {active} [DA neuron] inhibits regulation of action potential firing rate [DA neuron] (PMID 25820671)
7. prostaglandin H2 [ER] => prostaglandin E2 [ER] (catalysed by PTGES2 [ER])
8. prostaglandin E2 [ER] => prostaglandin E2 (transport; PMID 25754956)
9. L-histidine [microglia] + H+ [microglia] => histamine [microglia] + CO2 [microglia] (catalysed by HDC [microglia]; PMID 11403935)
10. histamine [microglia] => histamine (transport; PMID 25754956)
11. histamine activates HRH4 [microglia] (PMID 22569158)
12. histamine activates HRH1 [microglia] (PMID 24752587)
13. histamine activates HRH3 {active} [microglia] (PMID 25754956)
14. histamine inhibits LPS (PMID 22569158)
15. histamine activates HRH4 [microglia] (PMID 24752587)
16. HRH4 [microglia] activates ITGB1:ITGA5 [microglia] (PMID 22569158)
17. HRH4 [microglia] activates JNK cascade [microglia] (PMID 24752587)
18. HRH4 [microglia] activates microglial cell proliferation [microglia] (PMID 30798471)
19. HRH4 [microglia] activates p38MAPK cascade [microglia] (PMID 24752587)
20. HRH4 [microglia] activates TNF [microglia] (PMID 30798471)
21. HRH4 [microglia] activates Akt pathway [microglia] (PMID 24752587)
22. HRH4 [microglia] activates IL1B [microglia] (PMID 22569158)
23. HRH4 [microglia] activates IL1B [microglia] (PMID 30798471)
24. HRH4 [microglia] activates IL6 [microglia] (PMID 30798471)
25. ROS [microglia] => ROS (transport; requires NOX1 [microglia] and HRH1 [microglia] and HRH4 [microglia]; PMID 27260166)
26. HRH4 [microglia] activates activated microglia M1 [microglia] (PMID 30798471)
27. ITGB1:ITGA5 [microglia] activates Akt pathway [microglia] (PMID 22569158)
28. ITGB1:ITGA5 [microglia] activates p38MAPK cascade [microglia] (PMID 22569158)
29. Akt pathway [microglia] activates NFkappaB cascade [microglia] (PMID 24752587)
30. Akt pathway [microglia] activates microglial motility [microglia] (PMID 22569158)
31. NFkappaB cascade [microglia] activates IL6 [microglia] (PMID 24752587)
32. NFkappaB cascade [microglia] activates TNF [microglia] (PMID 24752587)
33. TNF [microglia] => TNF (transport; PMID 25754956)
34. p38MAPK cascade [microglia] activates TNF [microglia] (PMID 24752587)
35. p38MAPK cascade [microglia] activates microglial motility [microglia] (PMID 22569158)
36. p38MAPK cascade [microglia] activates IL6 [microglia] (PMID 24752587)
37. JNK cascade [microglia] activates TNF [microglia] (PMID 24752587)
38. JNK cascade [microglia] activates IL6 [microglia] (PMID 24752587)
39. microglial cell proliferation [microglia] activates neuron death [DA neuron] (PMID 30798471)
40. ROS activates neuron death (PMID 27260166)
41. activated microglia M1 [microglia] activates neuron death [DA neuron] (PMID 30798471)
42. HRH1 [microglia] activates p38MAPK cascade [microglia] (PMID 24752587)
43. HRH1 [microglia] activates JNK cascade [microglia] (PMID 24752587)
44. HRH1 [microglia] activates Akt pathway [microglia] (PMID 24752587)
45. HRH1 [microglia] activates NOX1 [microglia] (PMID 27260166)
46. HRH1 [microglia] + NOX1 [microglia] activates phagocytosis [microglia] (PMID 27260166)
47. NOX1 [microglia] activates phagocytosis [microglia] (PMID 27260166)
48. phagocytosis [microglia] activates neuron death (PMID 27260166)
49. HRH3 {active} [microglia] inhibits cell chemotaxis [microglia] (PMID 25754956)
50. HRH3 {active} [microglia] inhibits cytokine production [microglia] (PMID 25754956)
51. HRH3 {active} [microglia] inhibits Ca2+ [microglia] (PMID 25754956)
52. HRH3 {active} [microglia] inhibits phagocytosis [microglia] (PMID 25754956)
53. HRH3 {active} [microglia] inhibits cAMP [microglia] (PMID 25754956)
54. cytokine production [microglia] activates TNF mRNA [nucleus] (PMID 25754956)
55. cytokine production [microglia] activates PTGES2 mRNA [nucleus] (PMID 25754956)
56. TNF mRNA [nucleus] => TNF [microglia] (translation; PMID 25754956)
57. PTGES2 mRNA [nucleus] => PTGES2 [ER] (translation; PMID 25754956, 29427085)
58. LPS activates CaMKII [microglia] (PMID 11403935)
59. LPS activates HRH4 [microglia] (PMID 22569158)
60. CaMKII [microglia] activates Ca2+ dependent pathway [microglia] (PMID 11403935)
61. Ca2+ dependent pathway [microglia] activates HDC mRNA [nucleus] (PMID 11403935, 25754956)
62. HDC mRNA [nucleus] => HDC [microglia] (translation; PMID 11403935, 25754956)
63. HRH3 {active} [GABAergic neuron] inhibits DRD1 [GABAergic neuron] (PMID 30762089)
64. L-glutamate [GABAergic neuron] => L-glutamate (transport; requires DRD1 [GABAergic neuron]; PMID 30762089)
65. GABA [GABAergic neuron] => GABA (transport; requires DRD1 [GABAergic neuron]; PMID 30762089)
66. DRD1 [GABAergic neuron] activates L-dopa induced dyskinesias [GABAergic neuron] (PMID 30762089)

Genes: ITGB1, ITGA5, TNF, IL6, HRH4, HRH3, IL1B, DRD1, HDC, PTGES2, HRH1, NOX1

Small molecules and drugs: ROS, dopamine, histamine, LPS, GABA, L-glutamate, serotonin, norepinephrine, cAMP, Ca2+, L-histidine, CO2, H+, prostaglandin E2, prostaglandin H2

Outcomes and processes: Akt pathway, NFkappaB cascade, p38MAPK cascade, phagocytosis, activated microglia M1, neuron death, regulation of action potential firing rate, microglial motility, microglial cell proliferation, L-dopa induced dyskinesias, cell chemotaxis, cytokine production, Ca2+ dependent pathway, JNK cascade